Reaction catalysed:
- geranylgeranyl diphosphate = elisabethatriene + diphosphate
Rhea reactions: geranylgeranyl diphosphate = elisabethatriene + diphosphate (RHEA:26241)

This is EC 4.2.3.41, elisabethatriene synthase.
Other names: elisabethatriene cyclase
Class: Lyases (EC 4.-.-.-) > Carbon-oxygen lyases (EC 4.2.-.-) > Acting on phosphates (EC 4.2.3.-)
Comments:
- Also able to use farnesyl diphosphate and geranyl diphosphate.
